Phosphorylated REL is cleaved by and dissociates from DREDD

Organism: Drosophila melanogaster
Source: Reactome R-DME-214416

Parent pathway: Catalytic processing of the nuclear factor, REL

Spatzle (SPZ) dimer binding leads to Toll (TL) receptor homodimerisation and activation.
PMID: 15199954

Steps (the source gives no order):

Step 1. Phosphorylated REL is cleaved by and dissociates from DREDD in the PGN:PGRP-LC oligomer receptor 'signalling complex'
Phosphorylated Relish (REL) is endoproteolytically cleaved by the caspase-8 orthologue, DREDD, between residues Asp545 and Gly546 at a consensus target site for group III caspases found in the interdomain linker. The two cleavage products, REL-68 and REL-49, dissociate from DREDD.
PGN:PGRP-LC oligomer:IMD:BG4:DREDD:Phospho REL [plasma membrane] => Phospho REL-68 [cytosol] + PGN:PGRP-LC oligomer:IMD:BG4:DREDD [plasma membrane] + Phospho REL-49 [cytosol]
Catalyst: DREDD [cytosol], cysteine-type endopeptidase activity (EC 3.4.22.-)
Where:
  PGN:PGRP-LC oligomer:IMD:BG4:DREDD:Phospho REL = complex of IMD, BG4 (Fadd), Phospho REL, DREDD, PGN:PGRP-LC oligomer
  Phospho REL: with phosphorylated residue
  PGN:PGRP-LC oligomer = any of Poly PGN:PGRP-LCx oligomer, Mono PGN:PGRP-LCx:PGRP-LCa
  Poly PGN:PGRP-LCx oligomer = complex of PGRP-LCx oligomer, Poly PGN
  Poly PGN = complex of tat-BP, (GlcNAc+MurNac)n
  Mono PGN:PGRP-LCx:PGRP-LCa = complex of PGRP-LCx:PGRP-LCa, tat-BP
  PGRP-LCx:PGRP-LCa = complex of PGRP-LCa, PGRP-LCx
  Phospho REL-68: with phosphorylated residue
  PGN:PGRP-LC oligomer:IMD:BG4:DREDD = complex of IMD, BG4 (Fadd), DREDD, PGN:PGRP-LC oligomer
  Phospho REL-49: with phosphorylated residue
PMID: 12732719
Follows, from another pathway: Activated Phospho IRD5:KEY dimer phosphorylates REL in the PGN:PGRP-LC oligomer receptor 'signalling complex' (in Activated IkappaB kinase (IKK) complex, Phospho IRD5:KEY dimer, phosphorylates REL in the PGN:PGRP-LC/LE receptor 'signalling complex')
Leads on, in another pathway, to: Phosphorylated REL-68 transports from the cytosol to the nucleus (in Transcriptional activtion and repression of REL-68 target genes)

Step 2. Phosphorylated REL is cleaved by and dissociates from DREDD in the monomeric PGN:PGRP-LE oligomer receptor 'signalling complex'
Phosphorylated Relish (REL) is endoproteolytically cleaved by the caspase-8 orthologue, DREDD, between residues Asp545 and Gly546 at a consensus target site for group III caspases found in the interdomain linker. The two cleavage products, REL-68 and REL-49, dissociate from DREDD.
Mono PGN:PGRP-LE oligomer:IMD:BG4:DREDD:Phospho REL => Mono PGN:PGRP-LE oligomer:IMD:BG4:DREDD + Phospho REL-68 + Phospho REL-49
Takes place in: cytosol
Catalyst: DREDD, cysteine-type endopeptidase activity (EC 3.4.22.-)
Where:
  Mono PGN:PGRP-LE oligomer:IMD:BG4:DREDD:Phospho REL = complex of IMD, BG4 (Fadd), Phospho REL, DREDD, Mono PGN:PGRP-LE oligomer
  Mono PGN:PGRP-LE oligomer:IMD:BG4:DREDD = complex of IMD, BG4 (Fadd), DREDD, Mono PGN:PGRP-LE oligomer
PMID: 12732719
Follows, from another pathway: Activated Phospho IRD5:KEY dimer phosphorylates REL in the monomeric PGN:PGRP-LE oligomer receptor 'signalling complex' (in Activated IkappaB kinase (IKK) complex, Phospho IRD5:KEY dimer, phosphorylates REL in the PGN:PGRP-LC/LE receptor 'signalling complex')
Leads on, in another pathway, to: Phosphorylated REL-68 transports from the cytosol to the nucleus (in Transcriptional activtion and repression of REL-68 target genes)

Genes (5): Dredd, Fadd, PGRP-LC, Rel, imd